Netilmicin Action Pathway
Source: PathBank, through Pathway Commons. Organism: Homo sapiens.
Pathway Commons derived these pairs by rule from the database's reactions. Any PMIDs belong to those reactions, and may not test the pair.

Network:
ATP is used to produce adenosine 5'-monophosphate, diphosphate(4-).

Genes (0): 
Small molecules (3): ATP; adenosine 5'-monophosphate; diphosphate(4-)